A KEGG ortholog group

Functional classification
- KEGG Orthology (KO) > Brite Hierarchies > Protein families: genetic information processing > Chromosome and associated proteins
- Chromosome and associated proteins > Eukaryotic type > Meiosis-specific proteins > DSB formation-related proteins

This ortholog is ankyrin repeat domain-containing protein 31.
KEGG ortholog K26087
Symbol: ANKRD31

Genes in model organisms
- Homo sapiens (human): ANKRD31
- Mus musculus (house mouse): Ankrd31
- Rattus norvegicus (rat): Ankrd31

References
- Boekhout M et al. REC114 Partner ANKRD31 Controls Number, Timing, and Location of Meiotic DNA Breaks. Mol Cell 74:1053-1068.e8 (2019) PMID:31003867
